# Cdk5

Organism: Mus musculus
Source: iPTMnet
Note: the organism is that of the substrates

Substrates (phosphorylation sites) (3):
- Dpysl2 (dihydropyrimidinase-like 2): S522 (RLIMS-P); PMID 15676027
- Map2k1 (mitogen-activated protein kinase kinase 1): T292 (RLIMS-P); PMID 25971971
- Ndel1 (nudE neurodevelopment protein 1 like 1): S198 (SIGNOR); S231 (SIGNOR); S242 (SIGNOR); PMID 12796778
